Reaction: an aldopyranose:NAD+ 1-oxidoreductase
KEGG reaction R10428

[Equation]
Aldopyranose + NAD+ <=> Aldono-1,5-lactone + NADH + H+

[Compounds]
NAD+ (C00003, C21H28N7O14P2)
NADH (C00004, C21H29N7O14P2)
H+ (C00080, H)
Aldono-1,5-lactone (C20616)
Aldopyranose (C20655)

[Substrate-product pairs]
NAD+ / NADH (RC00001)

[Enzymes]
aldose 1-dehydrogenase [NAD(P)+] (EC 1.1.1.359)

[Cross-references]
RHEA: 15920
